# AvrA10 protein
KEGG ortholog K13474
Symbol: A10

[Pathways]
* Plant-pathogen interaction (map04626)
